Organism: Arabidopsis thaliana

## Reactions catalysed
Phosphate + Adenosine 3',5'-diphosphate => Adenosine triphosphate
Adenosine diphosphate + Phosphate => Adenosine triphosphate

## Subunits
F-type ATPase subunit beta (atpB, UniProt P19366), EC 3.6.3.14. F-type ATPase subunit beta is the primary host for the ATPase catalytic sites.
F-type ATPase subunit alpha (atpA, UniProt P56757), EC 3.6.3.14. F-type ATPase subunit alpha is a regulatory subunit.
F-type ATPase subunit gamma 1 (atpC1, UniProt Q01908). F-type ATPase subunit gamma is predicted to be involved in regulating ATPase activity and the proton flow through the CF0 complex. In Arabidopsis thaliana, it is encoded by two genes (atpC1, atpC2).
F-type ATPase subunit delta (atpD, UniProt Q9SSS9). F-type ATPase subunit delta is part of the stalk that links CF0 to CF1. It either transmits conformational changes from CF0 to CF1 or is implicated in proton conduction. (Uniprot ID: Q9SSS9)
F-type ATPase subunit epsilon (atpE, UniProt P09468). F-type ATPase subunit epsilon is part of the chloroplast ATPase involved with photosynthesis.
F-type ATPase subunit c (atpH, UniProt P56760). F-type ATPase subunit c is a key component of the F0 channel; it plays a direct role in translocation across the membrane. A homomeric c-ring of between 10-14 subunits forms the central stalk rotor element along with the F1 delta and epsilon subunits. (Uniprot ID: P56760)
F-type ATPase subunit a (atpI, UniProt P56758). F-type ATPase subunit a is a key component of the proton channel.
F-type ATPase subunit b (YMF19, UniProt P93303), EC 3.6.3.14. F-type ATPase subunit b is one of the chains of the nonenzymatic component (CF0 subunit) of the mitochondrial ATPase complex (Uniprot ID: P93303).

Enzyme or complex: F-type ATPase (Chloroplast)